# T-box(Ile) regulon

Organism: Staphylococcus saprophyticus subsp. saprophyticus ATCC 15305
Source: RegPrecise 3
Regulator type: RNA regulatory element
Size: 1 genes in 1 operons
Method: comparative genomics reconstruction; positions are relative to the first gene's start codon

Regulated operons:
Operon ileS
  Element: ATAAGGATAACAGAC... at -246 (score 53)
  ileS (SSP1578): Isoleucyl-tRNA synthetase (EC 6.1.1.5)

Biological process: Amino acid metabolism
Effector: Ile-tRNA
Regulator family: RF00230
Regulog: T-box(Ile) - Staphylococcaceae
